Durot2008_A.Baylyi_ADP1Metabolism (BioModels MODEL1949107276): Reactions with no subsystem (part 5 of 5)
Organism: Acinetobacter baylyi ADP1
722 reactions and 606 genes.

reaction | equation | compartment | EC | gene rule | PMID
RXN0-882: 1-hydroxy-2-methyl-2-(e)-butenyl 4-diphosphate synthase | h+ + 2-c-methyl-d-erythritol-2,4-cyclodiphosphate ⇌ h2o + 1-hydroxy-2-methyl-2-(e)-butenyl 4-diphosphate | cytoplasm | - | ispG | -
RXN0-884: 1-hydroxy-2-methyl-2-(e)-butenyl 4-diphosphate reductase (dmpp) | h+ + nadh + 1-hydroxy-2-methyl-2-(e)-butenyl 4-diphosphate ⇌ nad + h2o + dimethylallyl-pyrophosphate | cytoplasm | - | ispH | -
GPPSYN-RXN: dimethylallyltransferase | delta3-isopentenyl-pp + dimethylallyl-pyrophosphate ⇌ geranyl-pp + pyrophosphate | cytoplasm | - | ACIAD_RS13405 or sdsA or uppS | -
FPPSYN-RXN: geranyltranstransferase | geranyl-pp + delta3-isopentenyl-pp ⇌ trans, trans-farnesyl diphosphate + pyrophosphate | cytoplasm | - | ACIAD_RS13405 or sdsA or uppS | -
UPPSYN-RXN: undecaprenyl pyrophosphate synthetase | trans, trans-farnesyl diphosphate + 8 delta3-isopentenyl-pp → undecaprenyl diphosphate + 8 pyrophosphate | cytoplasm | - | uppS | -
UNDECAPRENYL-DIPHOSPHATASE-RXN: undecaprenyl-diphosphatase | undecaprenyl diphosphate + h2o → phosphate + undecaprenyl phosphate | cytoplasm | - | ACIAD_RS07535 or ACIAD_RS03130 | -
OPPSYN-RXN: octaprenyl pyrophosphate synthase | trans, trans-farnesyl diphosphate + 5 delta3-isopentenyl-pp → octaprenyl diphosphate + 5 pyrophosphate | cytoplasm | - | sdsA | -
ISPH2-RXN: 1-hydroxy-2-methyl-2-(e)-butenyl 4-diphosphate reductase (ipdp) | nadh + 1-hydroxy-2-methyl-2-(e)-butenyl 4-diphosphate ⇌ nad + h2o + delta3-isopentenyl-pp | cytoplasm | - | ispH | -
CDPKIN-RXN: cdp kinase | cdp + atp ⇌ ctp + adp | cytoplasm | - | ndk | -
RNA-SYNTH-RXN: rna synthesis reaction | 0.299 ctp + 0.222 gtp + 0.259 utp + 0.62 atp → 0.4 phosphate + 0.319 RNA_W + pyrophosphate + 0.4 adp | cytoplasm | - | - | -
RXN0-383: ctp pyrophosphorylase | ctp + h2o → cmp + pyrophosphate | cytoplasm | - | mazG | -
GLUTAMIN-RXN: glutaminase | l-glutamine + h2o → nh4+ + l-glutamate | cytoplasm | - | ACIAD_RS04800 or ACIAD_RS09580 | -
SUCCGLUALDDEHYD-RXN: succinylglutamic semialdehyde dehydrogenase | n2-succinylglutamic-semialdehyde + nad + h2o ⇌ h+ + nadh + n2-succinylglutamate | cytoplasm | - | astD | -
SUCCGLUDESUCC-RXN: succinylglutamate desuccinylase | n2-succinylglutamate + h2o → l-glutamate + succinate | cytoplasm | - | astE | -
ATP-DRAIN-RXN: atp maintenance requirement | h2o + atp → phosphate + h+ + adp | cytoplasm | - | - | -
GLUCARDEHYDRA-RXN: glucarate dehydratase | d-glucarate → 5-keto-4-deoxy-d-glucarate + h2o | cytoplasm | - | gudD | -
PHOSMANMUT-RXN: phosphomannomutase | mannose-1-phosphate ⇌ mannose-6-phosphate | cytoplasm | - | ACIAD_RS04165 or ACIAD_RS00485 | -
4-CARBOXYMUCONOLACTONE-DECARBOXYLASE-RXN: 4-carboxymuconolactone decarboxylase | 2-carboxy-2,5-dihydro-5-oxofuran-2-acetate → co2 + 3-oxoadipate-enol-lactone | cytoplasm | - | pcaC | -
MUCONOLACTONE-DELTA-ISOMERASE-RXN: muconolactone delta-isomerase | 2,5-dihydro-5-oxofuran-2-acetate ⇌ 3-oxoadipate-enol-lactone | cytoplasm | - | catC | -
3-OXOADIPATE-ENOL-LACTONASE-RXN: 3-oxoadipate enol-lactonase | 3-oxoadipate-enol-lactone + h2o ⇌ 3-ketoadipate | cytoplasm | - | pcaD or pcaD | -
MANNPGUANYLTRANGDP-RXN: mannose-1-phosphate guanylyltransferase (gdp) | mannose-1-phosphate + gdp → phosphate + gdp-mannose | cytoplasm | - | ACIAD_RS00400 | -
GDP-MANNOSE-6-DEHYDROGENASE-RXN: gdp-mannose 6-dehydrogenase | gdp-mannose + 2 nad + h2o ⇌ 2 nadh + gdp-mannuronate | cytoplasm | - | tviB | -
(R,R)-BUTANEDIOL-DEHYDROGENASE-RXN: (r,r)-butanediol dehydrogenase | 2,3-butanediol + nad ⇌ nadh + acetoin | cytoplasm | - | ACIAD_RS04705 | -
RXNIM-3878: acetoin dehydrogenase | nad + acetoin + CoA → acetaldehyde + h+ + nadh + acetyl-coa | cytoplasm | - | (ACIAD_RS04685 and ACIAD_RS04690) and ACIAD_RS04695 and (lpdA or lpdA) | -
ALCOHOL-DEHYDROG-RXN: ethanol dehydroganase | acetaldehyde + nadh ⇌ ethanol + nad | cytoplasm | - | dkgB or ACIAD_RS13220 or mdh or adhP or ACIAD_RS08970 | -
ACETOINDEHYDROG-RXN: diacetyl reductase | nad + acetoin ⇌ nadh + diacetyl | cytoplasm | - | ACIAD_RS04710 | -
RXNIM-6205: benzylacetate esterase | benzylacetate + h2o → benzyl alcohol + acetate | cytoplasm | - | areA | -
BENZYL-ALC-DEHYDROGENASE-RXN: benzyl alcohol dehydrogenase | benzyl alcohol + nad ⇌ nadh + benzaldehyde | cytoplasm | - | areB or ACIAD_RS07235 | -
BENZALDEHYDE-DEHYDROGENASE-(NAD_PLUS_)-RXN: benzaldehyde dehydrogenase (nad+) | nad + h2o + benzaldehyde ⇌ benzoate + nadh | cytoplasm | - | areC or ACIAD_RS07955 | -
BENZOATE-DIOXYGENASE-NON-DECARBOX-RXN: benzoate 1,2-dioxygenase | benzoate + o2 + nadh → cis-1,2-dihydroxybenzoate + nad | cytoplasm | - | benA and benB and benC | -
BENZOATE-CIS-DIOL-DEHYDROGENASE-RXN: cis-1,2-dihydroxycyclohexa-3,5-diene-1-carboxylate dehydrogenase | nad + cis-1,2-dihydroxybenzoate → nadh + co2 + catechol | cytoplasm | - | benD | -
RXNIM-6206: ethylsalicylate esterase | ethylsalicylate + h2o → salicylate + ethanol | cytoplasm | - | ACIAD_RS06590 | -
1.2.1.65-RXN: salicylaldehyde dehydrogenase | salicylaldehyde + nad + h2o ⇌ salicylate + nadh | cytoplasm | - | areC or ACIAD_RS07955 | -
SALICYLATE-1-MONOOXYGENASE-RXN: salicylate 1-monooxygenase | o2 + nadh + salicylate → co2 + nad + catechol + h2o | cytoplasm | - | ACIAD_RS04530 or salA | -
RXNIM-3991: malonate decarboxylase | malonate → co2 + acetate | cytoplasm | - | mdcE and mdcD and ACIAD_RS08090 and mdcA and ACIAD_RS08085 and ACIAD_RS08105 and mdcH | -
RXNIM-6209: 4-hydroxybenzylacetate esterase | 4-hydroxybenzylacetate + h2o → 4-hydroxybenzyl alcohol + acetate | cytoplasm | - | areA | -
RXNIM-6208: salicylacetate esterase | salicylacetate + h2o → salicyl alcohol + acetate | cytoplasm | - | areA | -
RXNIM-6207: salicyl alcohol dehydrogenase | salicyl alcohol + nad ⇌ salicylaldehyde + nadh | cytoplasm | - | areB or ACIAD_RS07235 | -
CMPKI-RXN: cmp kinase | cmp + atp ⇌ cdp + adp | cytoplasm | - | cmk | -
CDPREDUCT-RXN: cdp reductase | cdp + reduced thioredoxin ⇌ oxidized thioredoxin + dcdp + h2o | cytoplasm | - | ACIAD_RS03320 and ACIAD_RS03315 | -
DCDPKIN-RXN: dcdp kinase | dcdp + atp ⇌ dctp + adp | cytoplasm | - | ndk | -
DCTP-PYROPHOSPHATASE-RXN: dctp pyrophosphatase | dctp + h2o → pyrophosphate + dcmp | cytoplasm | - | mazG | -
RXN-7913: dcmp kinase | dcmp + atp → dcdp + adp | cytoplasm | - | cmk | -
DCMP-NUCLEOTIDASE-RXN: dcmp nucleotidase | h2o + dcmp → phosphate + deoxycytidine | cytoplasm | - | ACIAD_RS00065 or surE | -
DCTP-DEAM-RXN: dctp deaminase | dctp + h2o → nh4+ + dutp | cytoplasm | - | dcd | -
DUTP-PYROP-RXN: dutp pyrophosphatase | dutp + h2o → dump + pyrophosphate | cytoplasm | - | dut | -
DUMP-NUCLEOTIDASE-RXN: dump nucleotidase | dump + h2o → phosphate + deoxyuridine | cytoplasm | - | ACIAD_RS00065 or surE | -
DUDPKIN-RXN: dudp kinase | dudp + atp ⇌ dutp + adp | cytoplasm | - | ndk | -
THIOREDOXIN-REDUCT-NADPH-RXN: thioredoxin reductase (nadph) | oxidized thioredoxin + nadph ⇌ nadp + reduced thioredoxin | cytoplasm | - | trxB | -
ADENYLYLSULFATE-REDUCTASE-RXN: adenylylsulfate reductase | reduced thioredoxin + aps → oxidized thioredoxin + so3-2 + amp | cytoplasm | - | ACIAD_RS03850 | -
UDPREDUCT-RXN: udp reductase | udp + reduced thioredoxin ⇌ oxidized thioredoxin + dudp + h2o | cytoplasm | - | ACIAD_RS03320 and ACIAD_RS03315 | -
GDPREDUCT-RXN: gdp reductase | gdp + reduced thioredoxin ⇌ oxidized thioredoxin + h2o + dgdp | cytoplasm | - | ACIAD_RS03320 and ACIAD_RS03315 | -
DGDPKIN-RXN: dgdp kinase | atp + dgdp ⇌ adp + dgtp | cytoplasm | - | ndk | -
DGTPTRIPHYDRO-RXN: deoxyguanosinetriphosphate triphosphohydrolase | h2o + dgtp → pppi + deoxyguanosine | cytoplasm | - | ACIAD_RS11880 | -
RXN0-385: dgtp pyrophosphorylase | h2o + dgtp → dgmp + pyrophosphate | cytoplasm | - | mazG | -
DGMP-NUCLEOTIDASE-RXN: dgmp nucleotidase | dgmp + h2o → phosphate + deoxyguanosine | cytoplasm | - | ACIAD_RS00065 or surE | -
GMKALT-RXN: dgmp kinase | dgmp + atp → adp + dgdp | cytoplasm | - | gmk | -
ADPREDUCT-RXN: adp reductase | reduced thioredoxin + adp → oxidized thioredoxin + dadp + h2o | cytoplasm | - | ACIAD_RS03320 and ACIAD_RS03315 | -
DADPKIN-RXN: dadp kinase | dadp + atp ⇌ datp + adp | cytoplasm | - | ndk | -
RXN0-384: datp pyrophosphorylase | datp + h2o → pyrophosphate + damp | cytoplasm | - | mazG | -
DAMP-NUCLEOTIDASE-RXN: damp nucleotidase | damp + h2o → phosphate + deoxyadenosine | cytoplasm | - | ACIAD_RS00065 or surE | -
ADDALT-RXN: deoxyadenosine deaminase | h2o + deoxyadenosine → nh4+ + deoxyinosine | cytoplasm | - | ACIAD_RS05730 | -
(DEOXY)ADENYLATE-KINASE-RXN: (deoxy)adenylate kinase | damp + atp ⇌ dadp + adp | cytoplasm | - | adk | -
PYRNUTRANSHYDROGEN-RXN: nad(p)(+) transhydrogenase (b-specific) | nadph + nad → nadh + nadp | cytoplasm | - | sthA | -
NAD-KIN-RXN: nad(+) kinase | nad + atp ⇌ nadp + adp | cytoplasm | - | ACIAD_RS10220 | -
CYTIDEAM2-RXN: cytidine deaminase | cytidine + h2o → nh4+ + uridine | cytoplasm | - | ACIAD_RS14920 or ACIAD_RS00950 | -
RXN-1241: coniferyl-aldehyde dehydrogenase | coniferyl aldehyde + nad + h2o ⇌ nadh + ferulate | cytoplasm | - | ACIAD_RS02285 | -
6.2.1.34-RXN: trans-feruloyl-coa synthetase | CoA + ferulate + atp ⇌ trans-feruloyl-coa + amp + pyrophosphate | cytoplasm | - | ACIAD_RS07950 | -
4.2.1.101-RXN: trans-feruloyl-coa hydratase | trans-feruloyl-coa + h2o ⇌ 4-hydroxy-3-methoxyphenyl-beta-hydroxypropionyl-coa | cytoplasm | - | ACIAD_RS07960 | -
6-CARBOXYHEXANOATE--COA-LIGASE-RXN: 6-carboxyhexanoate--coa ligase | CoA + atp + pimelate ⇌ amp + pyrophosphate + 6-carboxyhexanoyl-coa | cytoplasm | - | ACIAD_RS08420 | -
1.3.1.62-RXN: pimeloyl-coa dehydrogenase | fad + 6-carboxyhexanoyl-coa → 6-carboxyhex-2-enoyl-coa + fadh2 | cytoplasm | - | ACIAD_RS07800 | -
C7:0-CARBOXY2ENOYLCOA-HYDRATASE-RXN: dicarboxylate enoyl-coa hydratase (c7:0) | 6-carboxyhex-2-enoyl-coa + h2o → 3-hydroxypimeloyl-coa | cytoplasm | - | ACIAD_RS07795 | -
1.1.1.259-RXN: 3-hydroxypimeloyl-coa dehydrogenase | 3-hydroxypimeloyl-coa + nad → nadh + 3-oxopimeloyl-coa | cytoplasm | - | ACIAD_RS07785 | -
ATP-PYROPHOSPHATASE-RXN: atp pyrophosphatase | h2o + atp → amp + pyrophosphate | cytoplasm | - | mazG | -
ALLANTOICASE-RXN: allantoicase | h2o + allantoate ⇌ (s)-ureidoglycolate + urea | cytoplasm | - | alc | -
UREIDOGLYCOLATE-HYDROLASE-RXN: ureidoglycolate hydrolase | (s)-ureidoglycolate + h2o → 2 nh4+ + glyoxylate + co2 | cytoplasm | - | ACIAD_RS16020 | -
UREASE-RXN: urease | urea + h2o → 2 nh4+ + co2 | cytoplasm | - | ureA and ACIAD_RS05010 and ureC | -
C8:0-CARBOXY-COATRANSFERASE-RXN: dicarboxylate acyl coa transferase (c8:0) | suberate + CoA + atp → amp + pyrophosphate + 7-carboxyheptanoyl-coa | cytoplasm | - | ACIAD_RS07810 and ACIAD_RS07815 | -
GUANIDINOBUTYRASE-RXN: guanidinobutyrase | h2o + 4-guanidinobutanoate → urea + 4-aminobutyrate | cytoplasm | - | speB | -
PMPOXI-RXN: pyridoxamine-phosphate oxidase | pyridoxamine 5'-phosphate + o2 + h2o → nh4+ + PYRIDOXAL_PHOSPHATE + h2o2 | cytoplasm | - | pdxH | -
SUPEROX-DISMUT-RXN: superoxide dismutase | 2 h+ + 2 o2- → o2 + h2o2 | cytoplasm | - | ACIAD_RS04930 or ACIAD_RS06205 or ACIAD_RS09510 | -
AMP-DEPHOSPHORYLATION-RXN: amp nucleotidase | amp + h2o → phosphate + adenosine | cytoplasm | - | ACIAD_RS00065 or surE | -
INORGPYROPHOSPHAT-RXN: inorganic pyrophosphatase | pyrophosphate + h2o → 2 phosphate | cytoplasm | - | ppa | -
GLUTARATE--COA-LIGASE-RXN: glutarate--coa ligase | glutarate + CoA + atp → amp + glutaryl-coa + pyrophosphate | cytoplasm | - | ACIAD_RS07810 and ACIAD_RS07815 | -
GLUCONOKIN-RXN: gluconokinase | gluconate + atp ⇌ 6-phospho-gluconate + adp | cytoplasm | - | ACIAD_RS02480 | -
PGLUCONDEHYDRAT-RXN: phosphogluconate dehydratase | 6-phospho-gluconate ⇌ 2-keto-3-deoxy-6-phospho-gluconate + h2o | cytoplasm | - | edd | -
UNDECAPRENOL-KINASE-RXN: undecaprenol kinase | undecaprenol + atp → undecaprenyl phosphate + adp | cytoplasm | - | ACIAD_RS03130 or ACIAD_RS04220 or ACIAD_RS07535 | -
CHLOROGENATE-HYDROLASE-RXN: chlorogenate hydrolase | chlorogenate + h2o ⇌ caffeate + quinate | periplasmic space | - | ACIAD_RS07930 | -
1.1.99.25-RXN: quinate dehydrogenase (pyrroloquinoline-quinone) | pqq + quinate ⇌ 3-dehydroquinate + pqqh2 | periplasmic space | - | ACIAD_RS07910 | -
SHIKIMATE-PQQ-RXN: shikimate dehydrogenase, pqq | pqq + shikimate ⇌ 3-dehydro-shikimate + pqqh2 | periplasmic space | - | ACIAD_RS07910 | -
DHSHIKIMATE-DEHYDRO-RXN: 3-dehydroshikimate dehydratase | 3-dehydro-shikimate ⇌ h2o + protocatechuate | periplasmic space | - | ACIAD_RS07900 | -
3-DEHYDROQUINATE-DEHYDRATASE-CATABOLIC-RXN: 3-dehydroquinate dehydratase | 3-dehydroquinate ⇌ 3-dehydro-shikimate + h2o | periplasmic space | - | aroD | -
PQQ-OXID-RXN: pyrroloquinoline-quinone oxidation | pqqh2 → pqq | periplasmic space | - | - | -
RXNIM-3886: glucose dehydrogenase [pyrroloquinoline-quinone] | pqq + beta-d-glucose → glucono-delta-lactone + pqqh2 | periplasmic space | - | ACIAD_RS13470 | -
GLUCONOLACT-RXN: gluconolactonase | glucono-delta-lactone + h2o ⇌ gluconate | periplasmic space | - | ACIAD_RS12720 or SPONT | -
CATAL-RXN: catalase | 2 h2o2 → o2 + 2 h2o | cytoplasm | - | ACIAD_RS02075 | -
GDPKIN-RXN: gdp kinase | gdp + atp ⇌ gtp + adp | cytoplasm | - | ndk | -
ALKANE-1-MONOOXYGENASE-RXN: octane-1 monooxygenase | o2 + octane + nadh → nad + h2o + octanol | cytoplasm | - | ACIAD_RS06515 and rubB | -
R221-RXN: octanol dehydrogenase | nad + octanol ⇌ 1-octanal + nadh | cytoplasm | - | - | -
ALKANAL-MONOOXYGENASE-(FMN-LINKED)-RXN: octanal monooxygenase (fmn-linked) | o2 + 1-octanal + fmnh2 → fmn + octanoate + h2o | cytoplasm | - | ACIAD_RS08440 | -
ALLOPHANATE-HYDROLASE-RXN: allophanate hydrolase | urea-1-carboxylate + h2o → 2 nh4+ + 2 co2 | cytoplasm | - | ACIAD_RS11435 | -
DCYSDESULF-RXN: d-cysteine desulfhydrase | d-cysteine + h2o → nh4+ + h2s + pyruvate | cytoplasm | - | ACIAD_RS03450 | -
1.1.1.215-RXN: gluconate 2-dehydrogenase | gluconate + nadp ⇌ 2-dehydro-d-gluconate + nadph | cytoplasm | - | ACIAD_RS06095 | -
C5:0-COATRANSFERASE-RXN: acyl coa transferase (c5:0) | CoA + pentanoate + atp → amp + pentanoyl-coa + pyrophosphate | cytoplasm | - | ACIAD_RS08385 or ACIAD_RS01110 or ACIAD_RS07950 or ACIAD_RS09665 | -
C5:0-COA-DEHYDROGENASE-RXN: acyl-coa dehydrogenase (c5:0) | fad + pentanoyl-coa → trans-pent-2-enoyl-coa + fadh2 | cytoplasm | - | ACIAD_RS02080 or ACIAD_RS14785 or ACIAD_RS11520 or ACIAD_RS10420 or ACIAD_RS08685 or ACIAD_RS08400 or ACIAD_RS08390 or ACIAD_RS07835 or ACIAD_RS07800 or ACIAD_RS07375 or ACIAD_RS06525 or ACIAD_RS02840 or ACIAD_RS02845 or ACIAD_RS01980 or ACIAD_RS01975 or ACIAD_RS07945 or ACIAD_RS10200 or ACIAD_RS14455 or ACIAD_RS07180 | -
C5:0-2ENOYLCOA-HYDRATASE-RXN: enoyl-coa hydratase (c5:0) | trans-pent-2-enoyl-coa + h2o → 3-hydroxypentanoyl-coa | cytoplasm | - | ACIAD_RS07795 or ACIAD_RS07960 or ACIAD_RS08395 or ACIAD_RS08435 or ACIAD_RS10750 or ACIAD_RS13895 or ACIAD_RS07385 or fadB or ACIAD_RS07380 or ACIAD_RS07840 or ACIAD_RS07175 or ACIAD_RS11040 | -
C5:0-3HYDROXYCOA-DEHYDROGENASE-RXN: hydroxyacyl-coa dehydrogenase (c5:0) | 3-hydroxypentanoyl-coa + nad → nadh + 3-oxopentanoyl-coa | cytoplasm | - | fadB or ACIAD_RS07175 or ACIAD_RS11040 | -
2.7.7.1-RXN: nicotinamide-nucleotide adenylyltransferase | NICOTINAMIDE_NUCLEOTIDE + atp ⇌ pyrophosphate + nad | cytoplasm | - | ACIAD_RS11850 | -
DIHYDROOROTOX-RXN: dihydroorotate oxidase | o2 + dihydroorotate → h2o2 + orotate | cytoplasm | - | ACIAD_RS06070 | -
ADENYL-KIN-RXN: adenylate kinase | amp + atp ⇌ 2 adp | cytoplasm | - | adk | -
CO2-DISS-RXN: dissolution of carbon dioxide | co2 + h2o ⇌ hco3- + h+ | cytoplasm | - | SPONT | -
RXN0-280: ethane sulfonate monooxygenase | o2 + fmnh2 + ethane sulfonate → fmn + so3-2 + acetaldehyde + h2o | cytoplasm | - | ssuD or ACIAD_RS06940 or ACIAD_RS06995 or ACIAD_RS07040 or ACIAD_RS07075 or sfnG | -
L-LACTDEHYDROGFMN-RXN: lactate oxidation | lactate + ubiquinone(40) → pyruvate + ubiquinol(40) | cytoplasm | - | lldD | -
PHOSPHOGLUCMUT-RXN: phosphoglucomutase | glucose-1-phosphate ⇌ glucose-6-phosphate | cytoplasm | - | ACIAD_RS00485 | -
TREHALOSE6PSYN-RXN: alpha,alpha-trehalose-phosphate synthase (udp-forming) | glucose-6-phosphate + udp-d-glucose → alpha,alpha-trehalose 6-phosphate + udp | cytoplasm | - | otsA | -
TREHALOSEPHOSPHA-RXN: trehalose-phosphatase | alpha,alpha-trehalose 6-phosphate + h2o → phosphate + trehalose | cytoplasm | - | otsB | -
DSERDEAM-RXN: d-serine dehydratase | d-serine → nh4+ + pyruvate | cytoplasm | - | ACIAD_RS04830 | -
RXNIM-6204: tricarballylate dehydrogenase | tricarballylate + ubiquinone(40) → cis-aconitate + ubiquinol(40) | cytoplasm | - | tcuA and tcuB | -
GLYCERALDEHYDE-DEHYDRO-RXN: aldehyde dehydrogenase (nad+) | glyceraldehyde + nad + h2o ⇌ glycerate + nadh | cytoplasm | - | exaC or tgnC | -
GLYCERATE-DEHYDROGENASE-RXN: glycerate dehydrogenase | glycerate + nad ⇌ hydroxypyruvate + nadh | cytoplasm | - | ACIAD_RS14845 or ACIAD_RS05980 | -
RXN0-305: hydroxypyruvate isomerase | hydroxypyruvate ⇌ tartronate semialdehyde | cytoplasm | - | ACIAD_RS13905 | -
GLY3KIN-RXN: glycerate kinase | glycerate + atp → 3-phosphoglycerate + adp | cytoplasm | - | ACIAD_RS12860 | -
GPH-RXN: phosphoglycolate phosphatase | 2-phosphoglycolate + h2o → phosphate + glycolate | cytoplasm | - | ACIAD_RS00220 or ACIAD_RS01390 or ACIAD_RS02040 | -
OROTPDECARB-RXN: orotidine-5'-phosphate decarboxylase | orotidine-5'-phosphate → co2 + ump | cytoplasm | - | pyrF | -
C6:2(c2,c4)-COATRANSFERASE-RXN: acyl coa transferase (c6:2(c2,c4)) | sorbate + CoA + atp → amp + trans,trans-hex-2,4-enoyl-coa + pyrophosphate | cytoplasm | - | ACIAD_RS08385 or ACIAD_RS01110 or ACIAD_RS07950 or ACIAD_RS09665 | -
C6:1(C4)-2ENOYLCOA-HYDRATASE-RXN: enoyl-coa hydratase (c6:1(c4)) | trans,trans-hex-2,4-enoyl-coa + h2o → trans-3-hydroxyhex-4-enoyl-coa | cytoplasm | - | ACIAD_RS07795 or ACIAD_RS07960 or ACIAD_RS08395 or ACIAD_RS08435 or ACIAD_RS10750 or ACIAD_RS13895 or ACIAD_RS07385 or fadB or ACIAD_RS07380 or ACIAD_RS07840 or ACIAD_RS07175 or ACIAD_RS11040 | -
C6:1(C4)-3HYDROXYCOA-DEHYDROGENASE-RXN: hydroxyacyl-coa dehydrogenase (c6:1(c4)) | trans-3-hydroxyhex-4-enoyl-coa + nad → nadh + trans-3-oxohex-4-enoyl-coa | cytoplasm | - | fadB or ACIAD_RS07175 or ACIAD_RS11040 | -
SARCOX-RXN: sarcosine oxidase | o2 + h2o + sarcosine → formaldehyde + glycine + h2o2 | cytoplasm | - | ACIAD_RS11580 and ACIAD_RS11585 and ACIAD_RS11590 and ACIAD_RS11595 | -
2-NITROPROPANE-DIOXYGENASE-RXN: 2-nitropropane dioxygenase | 0.5 o2 + 2-nitropropane → no2- + acetone | cytoplasm | - | ACIAD_RS07200 | -
NITRITREDUCT-RXN: nitrite reductase (nad(p)h) | no2- + 5 h+ + 3 nadh → nh4+ + 3 nad + 2 h2o | cytoplasm | - | nirD and nirB | -
ASPARAGHYD-RXN: asparaginase | l-asparagine + h2o → nh4+ + l-aspartate | cytoplasm | - | ACIAD_RS09580 | -
FAD-UBIQUINONE-RXN: fad oxidation | ubiquinone(40) + fadh2 → fad + ubiquinol(40) | cytoplasm | - | - | -
RXN0-361: cytidine hydrolase | cytidine + h2o → ribose + cytosine | cytoplasm | - | ACIAD_RS10910 | -
CYTDEAM-RXN: cytosine deaminase | cytosine + h2o → nh4+ + uracil | cytoplasm | - | ACIAD_RS00640 | -
ARYLSULFAT-RXN: phenylsulfatase | phenyl sulfate + h2o → so42- + phenol | cytoplasm | - | ACIAD_RS07335 | -
SULFATE-ADENYLYLTRANS-RXN: sulfate adenylyltransferase | so42- + atp ⇌ pyrophosphate + aps | cytoplasm | - | cysN and cysD | -
ALDOXIME-DEHYDRAT-RXN: propionaldoxime aldoxime dehydratase | propane aldoxime → h2o + propane nitrile | cytoplasm | - | oxdA | -
NITRILE-HYDRATASE-RXN: propane nitrile hydratase | h2o + propane nitrile → propane amide | cytoplasm | - | nthB and nthA | -
AMIDASE-RXN: propanamide amidase | h2o + propane amide → nh4+ + propionate | cytoplasm | - | ACIAD_RS07425 | -
PROPIONATE--COA-LIGASE-RXN: propionate--coa ligase | propionate + CoA + atp → amp + pyrophosphate + propionyl-coa | cytoplasm | - | acs | -
PROPKIN-RXN: propionate kinase | propionate + atp ⇌ propionyl-p + adp | cytoplasm | - | ACIAD_RS02460 | -
1PFRUCTPHOSN-RXN: 1-phosphofructokinase | atp + fructose-1-phosphate → fructose-1,6-bisphosphate + adp | cytoplasm | - | pfkB | -
3-HYDROXYISOBUTYRATE-DEHYDROGENASE-RXN: 3-hydroxyisobutyrate dehydrogenase | nad + 3-hydroxy-isobutyrate ⇌ nadh + methylmalonate-semialdehyde | cytoplasm | - | ACIAD_RS00170 or ACIAD_RS10595 or mmsB or ACIAD_RS13900 | -
1.2.1.27-RXN: methylmalonate-semialdehyde dehydrogenase (acylating) | methylmalonate-semialdehyde + nad + CoA → nadh + co2 + propionyl-coa | cytoplasm | - | ACIAD_RS07360 | -
RXNIM-6210: 3,4-dihydroxyphenylpropionate coa ligase | 3,4-dihydroxyphenylpropionate + atp + CoA → 3,4-dihydroxyphenylpropionyl-coa + pyrophosphate + amp | cytoplasm | - | ACIAD_RS07950 | -
RXNIM-6211: 3,4-dihydroxyphenylpropionyl-coa dehydrogenase | 3,4-dihydroxyphenylpropionyl-coa + fad ⇌ caffeoyl-coa + fadh2 | cytoplasm | - | ACIAD_RS07945 | -
RXNIM-6099: caffeoyl-coa lyase | caffeoyl-coa + h2o ⇌ 3,4-dihydroxyphenyl-beta-hydroxypropionyl-coa | cytoplasm | - | ACIAD_RS07960 | -
C10:0-CARBOXY-COATRANSFERASE-RXN: dicarboxylate acyl coa transferase (c10:0) | CoA + sebacate + atp → 9-carboxynonanoyl-coa + amp + pyrophosphate | cytoplasm | - | ACIAD_RS07810 and ACIAD_RS07815 | -
C10:0-CARBOXYCOA-DEHYDROGENASE-RXN: dicarboxylate acyl-coa dehydrogenase (c10:0) | fad + 9-carboxynonanoyl-coa → trans-9-carboxynon-2-enoyl-coa + fadh2 | cytoplasm | - | ACIAD_RS07800 | -
C10:0-CARBOXY2ENOYLCOA-HYDRATASE-RXN: dicarboxylate enoyl-coa hydratase (c10:0) | trans-9-carboxynon-2-enoyl-coa + h2o → 9-carboxy-3-hydroxynonanoyl-coa | cytoplasm | - | ACIAD_RS07795 | -
C10:0-CARBOXY3HYDROXYCOA-DEHYDROGENASE-RXN: dicarboxylate hydroxyacyl-coa dehydrogenase (c10:0) | 9-carboxy-3-hydroxynonanoyl-coa + nad → 9-carboxy-3-oxononanoyl-coa + nadh | cytoplasm | - | ACIAD_RS07785 | -
3.6.1.41-RXN: bis(5'-nucleosyl)-tetraphosphatase (symmetrical) | p(1),p(4)-bis(5'-adenosyl)tetraphosphate + h2o → 2 adp | cytoplasm | - | ACIAD_RS13580 | -
4-COUMARATE--COA-LIGASE-RXN: 4-coumarate--coa ligase | 4-coumarate + CoA + atp → amp + pyrophosphate + coumaroyl-coa | cytoplasm | - | ACIAD_RS07950 | -
RXNIM-6095: coumaryl-coa lyase | h2o + coumaroyl-coa ⇌ 4-hydroxyphenyl-beta-hydroxypropionyl-coa | cytoplasm | - | ACIAD_RS07960 | -
CHD-RXN: choline dehydrogenase | fad + choline ⇌ fadh2 + BETAINE_ALDEHYDE | cytoplasm | - | betA | -
BADH-RXN: betaine-aldehyde dehydrogenase | nad + h2o + BETAINE_ALDEHYDE ⇌ nadh + betaine | cytoplasm | - | betB | -
NITRATREDUCT-RXN: nitrate reductase | no3- + ubiquinol(40) → no2- + ubiquinone(40) + h2o | cytoplasm | - | ACIAD_RS08790 and nirD | -
RXN-1126: caffeate coa ligase | caffeate + CoA + atp → amp + caffeoyl-coa + pyrophosphate | cytoplasm | - | ACIAD_RS07950 | -
UDPKIN-RXN: udp kinase | udp + atp ⇌ utp + adp | cytoplasm | - | ndk | -
GLUC1PURIDYLTRANS-RXN: utp--glucose-1-phosphate uridylyltransferase | glucose-1-phosphate + utp → udp-d-glucose + pyrophosphate | cytoplasm | - | galU | -
UDPGLUCEPIM-RXN: udp-glucose 4-epimerase | udp-d-glucose ⇌ udp-galactose | cytoplasm | - | ACIAD_RS08710 or galE or ACIAD_RS00450 | -
UGD-RXN: udp-glucose 6-dehydrogenase | udp-d-glucose + 2 nad + h2o ⇌ 2 nadh + udp-d-glucuronate | cytoplasm | - | ACIAD_RS00465 or tviB or ACIAD_RS00335 | -
UTP-PYROPHOSPHATASE-RXN: utp pyrophosphorylase | utp + h2o → pyrophosphate + ump | cytoplasm | - | mazG | -
C6:0-CARBOXY-COATRANSFERASE-RXN: dicarboxylate acyl coa transferase (c6:0) | adipate + CoA + atp → 5-carboxypentanoyl-coa + amp + pyrophosphate | cytoplasm | - | ACIAD_RS07810 and ACIAD_RS07815 | -
NADH-DEHYDROGENASE-RXN: nadh dehydrogenase | h+ + nadh + ubiquinone(40) → ubiquinol(40) + nad | cytoplasm | - | ACIAD_RS16420 | -
GTP-PYROPHOSPHATASE-RXN: gtp pyrophosphorylase | gtp + h2o → pyrophosphate + gmp | cytoplasm | - | mazG | -